EC 3.1.1.1: carboxylesterase (BRENDA) (part 21 of 22)
Reaction: a carboxylic ester + H2O = an alcohol + a carboxylate

Zou, L.W.; Li, Y.G.; Wang, P.; Zhou, K.; Hou, J.; Jin, Q.; Hao, D.C.; Ge, G.B.; Yang, L. Design, synthesis, and structure-activity relationship study of glycyrrhetinic acid derivatives as potent and selective inhibitors against human carboxylesterase 2 (2016), Eur. J. Med. Chem., 112, 280-288 .
Organisms: Homo sapiens
Protein: CES2 (O00748), CES1 (P23141)
Substrates and products: fluorescein diacetate + H2O -> ?
Inhibitors (-): 18beta-11-deoxo-olean-12-en-30-oic acid; 18beta-11-deoxo-olean-12-en-30-oic acid ethyl ester; 18beta-11-oxo-olean-12-en-30-oic acid ethyl ester; 18beta-11-oxo-olean-12-en-30-oic acid methyl ester; 18beta-11-oxo-olean-12-en-30-oic acid-(20-dimethylamino)ethyl ester; 18beta-3, 11-dioxo-olean-12-en-30-oic acid; 18beta-3-O-(beta-carboxypropionyl)-11-deoxo-olean-12-en-30-oic acid ethyl ester; 18beta-3-O-(beta-carboxypropionyl)-11-oxo-olean-12-en-30-oic acid ethyl ester; 18beta-3-O-acetyl-11-oxo-olean-12-en-30-oic acid; 18beta-3-O-acetyl-11-oxo-olean-12-en-30-oic acid-(20-dimethylamino)ethyl ester; 18beta-3-oxo-11-deoxo-olean-12-en-30-oic acid; 18beta-glycyrrhetinic acid; 3-O-acetyl-11-oxo-olean-12-en-30-nitrile; 8beta-11-oxo-olean-12-en-30-amide; 8beta-3-O-acetyl-11-oxo-olean-12-en-30-amide; bavachinin; bis-4-nitrophenyl phosphate; design, synthesis, and structure-activity relationship study of glycyrrhetinic acid derivatives as potent and selective inhibitors against human carboxylesterases, molecular docking, overview; design, synthesis, and structure-activity relationship study of glycyrrhetinic acid derivatives as potent and selective inhibitors against human carboxylesterases, molecular docking, overview
IC50: 0.00002 mM for 18beta-3-O-(beta-carboxypropionyl)-11-deoxo-olean-12-en-30-oic acid ethyl ester (pH 7.4, 37°C); 0.00014 mM for bis-4-nitrophenyl phosphate (pH 7.4, 37°C); 0.00066 mM for 18beta-3-O-(beta-carboxypropionyl)-11-oxo-olean-12-en-30-oic acid ethyl ester (pH 7.4, 37°C); 0.00342 mM for 18beta-3-O-acetyl-11-oxo-olean-12-en-30-oic acid-(20-dimethylamino)ethyl ester (pH 7.4, 37°C); 0.00347 mM for bavachinin (pH 7.4, 37°C); 0.00395 mM for 18beta-11-oxo-olean-12-en-30-oic acid-(20-dimethylamino)ethyl ester (pH 7.4, 37°C); 0.00399 mM for 18beta-11-deoxo-olean-12-en-30-oic acid ethyl ester (pH 7.4, 37°C); 0.00431 mM for bavachinin (pH 7.4, 37°C); 0.00561 mM for 18beta-11-oxo-olean-12-en-30-oic acid methyl ester (pH 7.4, 37°C); 0.0057 mM for 18beta-11-oxo-olean-12-en-30-oic acid ethyl ester (pH 7.4, 37°C); 0.00611 mM for bis-4-nitrophenyl phosphate (pH 7.4, 37°C); 0.00695 mM for 18beta-11-deoxo-olean-12-en-30-oic acid (pH 7.4, 37°C); 0.00699 mM for 8beta-11-oxo-olean-12-en-30-amide (pH 7.4, 37°C); 0.00736 mM for 8beta-3-O-acetyl-11-oxo-olean-12-en-30-amide (pH 7.4, 37°C); 0.00913 mM for 18beta-11-oxo-olean-12-en-30-oic acid-(20-dimethylamino)ethyl ester (pH 7.4, 37°C); 0.01053 mM for 18beta-11-deoxo-olean-12-en-30-oic acid (pH 7.4, 37°C); 0.01097 mM for 8beta-3-O-acetyl-11-oxo-olean-12-en-30-amide (pH 7.4, 37°C); 0.01231 mM for 18beta-3-O-acetyl-11-oxo-olean-12-en-30-oic acid-(20-dimethylamino)ethyl ester (pH 7.4, 37°C); 0.01421 mM for 8beta-11-oxo-olean-12-en-30-amide (pH 7.4, 37°C); 0.02041 mM for 18beta-3-O-(beta-carboxypropionyl)-11-deoxo-olean-12-en-30-oic acid ethyl ester (pH 7.4, 37°C); 0.02075 mM for 18beta-3-oxo-11-deoxo-olean-12-en-30-oic acid (pH 7.4, 37°C); 0.02097 mM for 18beta-glycyrrhetinic acid (pH 7.4, 37°C); 0.02236 mM for 18beta-11-oxo-olean-12-en-30-oic acid methyl ester (pH 7.4, 37°C); 0.02361 mM for 18beta-3-oxo-11-deoxo-olean-12-en-30-oic acid (pH 7.4, 37°C); 0.02509 mM for 18beta-11-deoxo-olean-12-en-30-oic acid ethyl ester (pH 7.4, 37°C); 0.02626 mM for 18beta-11-oxo-olean-12-en-30-oic acid ethyl ester (pH 7.4, 37°C); 0.04051 mM for 18beta-3-O-acetyl-11-oxo-olean-12-en-30-oic acid (pH 7.4, 37°C); 0.04986 mM for 18beta-3-O-acetyl-11-oxo-olean-12-en-30-oic acid (pH 7.4, 37°C); 0.06926 mM for 18beta-glycyrrhetinic acid (pH 7.4, 37°C); 0.1 mM for 18beta-3, 11-dioxo-olean-12-en-30-oic acid (pH 7.4, 37°C); 0.1 mM for 18beta-3-O-(beta-carboxypropionyl)-11-oxo-olean-12-en-30-oic acid ethyl ester (pH 7.4, 37°C); 0.1 mM for 3-O-acetyl-11-oxo-olean-12-en-30-nitrile (pH 7.4, 37°C)
Function: physiological function (human carboxylesterase 2 (hCE2) plays important roles in the oral bioavailability and treatment outcomes of ester- or amide-containing drugs or prodrugs, such as anticancer agents CPT-11 (irinotecan) and LY2334737 (gemcitabine))
Localisation: microsome
Source tissue: intestine
pH optimum: 7.4 (assay at)
Temperature optimum: 37 °C (assay at)
Names used: HCE1; HCE2; human carboxylesterase 1; human carboxylesterase 2

Binder, R.J.; Hatfield, M.J.; Chi, L.; Potter, P.M. Facile synthesis of 1,2-dione-containing abietane analogues for the generation of human carboxylesterase inhibitors (2018), Eur. J. Med. Chem., 149, 79-89 .
Organisms: Homo sapiens
Protein: CES1 (P23141)
Substrates and products: 2-nitrophenyl acetate + H2O -> 2-nitrophenol + acetate
Inhibitors (-): 1,2-difluoro-6,6-dimethyl-5,6,7,8-tetrahydrophenanthrene-3,4-dione; 1-fluoro-5,6,7,8-tetrahydrophenanthrene-3,4-dione; 1-fluoro-6,6-dimethyl-5,6,7,8-tetrahydrophenanthrene-3,4-dione; 1-methyl-5,6,7,8-tetrahydrophenanthrene-3,4-dione; 2,6,6-trimethyl-5,6,7,8-tetrahydrophenanthrene-3,4-dione; 2,7,7-trimethyl-5,6,7,8-tetrahydrophenanthrene-3,4-dione; 2-(propan-2-yl)-5,6,7,8-tetrahydrophenanthrene-3,4-dione; 2-fluoro-5,6,7,8-tetrahydrophenanthrene-3,4-dione; 2-fluoro-6,6-dimethyl-5,6,7,8-tetrahydrophenanthrene-3,4-dione; 2-fluorophenanthrene-3,4-dione; 2-methoxy-6,6-dimethyl-5,6,7,8-tetrahydrophenanthrene-3,4-dione; 2-methyl-5,6,7,8-tetrahydrophenanthrene-3,4-dione; 5,6,7,8-tetrahydrophenanthrene-3,4-dione; 6,6-dimethyl-2-(propan-2-yl)-5,6,7,8-tetrahydrophenanthrene-3,4-dione; 6,6-dimethyl-5,6,7,8-tetrahydrophenanthrene-3,4-dione; 7,7-dimethyl-2-(propan-2-yl)-5,6,7,8-tetrahydrophenanthrene-3,4-dione; 8-methyl-1,4-dihydro-2H-naphtho[2,1-c]pyran-9,10-dione; miltirone; synthesis of 1,2-dione-containing abietane analogues for generation of human carboxylesterase inhibitors by a retrosynthetic strategy, molecular docking of ligands to the enzyme's active site, overview; phenanthrene-3,4-dione
IC50: 0.0000122 mM for 2-fluoro-5,6,7,8-tetrahydrophenanthrene-3,4-dione (pH 7.4, temperature not specified in the publication); 0.0000144 mM for 1-fluoro-6,6-dimethyl-5,6,7,8-tetrahydrophenanthrene-3,4-dione (pH 7.4, temperature not specified in the publication); 0.0000251 mM for 1-methyl-5,6,7,8-tetrahydrophenanthrene-3,4-dione (pH 7.4, temperature not specified in the publication); 0.0000259 mM for 1-fluoro-5,6,7,8-tetrahydrophenanthrene-3,4-dione (pH 7.4, temperature not specified in the publication); 0.0000319 mM for 6,6-dimethyl-5,6,7,8-tetrahydrophenanthrene-3,4-dione (pH 7.4, temperature not specified in the publication); 0.000042 mM for 2-fluoro-6,6-dimethyl-5,6,7,8-tetrahydrophenanthrene-3,4-dione (pH 7.4, temperature not specified in the publication); 0.0000425 mM for 2-methoxy-6,6-dimethyl-5,6,7,8-tetrahydrophenanthrene-3,4-dione (pH 7.4, temperature not specified in the publication); 0.0000487 mM for 2-fluorophenanthrene-3,4-dione (pH 7.4, temperature not specified in the publication); 0.000102 mM for 1,2-difluoro-6,6-dimethyl-5,6,7,8-tetrahydrophenanthrene-3,4-dione (pH 7.4, temperature not specified in the publication); 0.000131 mM for 5,6,7,8-tetrahydrophenanthrene-3,4-dione (pH 7.4, temperature not specified in the publication); 0.000495 mM for 2,7,7-trimethyl-5,6,7,8-tetrahydrophenanthrene-3,4-dione (pH 7.4, temperature not specified in the publication); 0.000942 mM for phenanthrene-3,4-dione (pH 7.4, temperature not specified in the publication); 0.001054 mM for 2-(propan-2-yl)-5,6,7,8-tetrahydrophenanthrene-3,4-dione (pH 7.4, temperature not specified in the publication); 0.001223 mM for 2-methyl-5,6,7,8-tetrahydrophenanthrene-3,4-dione (pH 7.4, temperature not specified in the publication); 0.001871 mM for 6,6-dimethyl-2-(propan-2-yl)-5,6,7,8-tetrahydrophenanthrene-3,4-dione (pH 7.4, temperature not specified in the publication); 0.002425 mM for 2,6,6-trimethyl-5,6,7,8-tetrahydrophenanthrene-3,4-dione (pH 7.4, temperature not specified in the publication); 0.00253 mM for miltirone (pH 7.4, temperature not specified in the publication); 0.004204 mM for 7,7-dimethyl-2-(propan-2-yl)-5,6,7,8-tetrahydrophenanthrene-3,4-dione (pH 7.4, temperature not specified in the publication); 0.01 mM for 8-methyl-1,4-dihydro-2H-naphtho[2,1-c]pyran-9,10-dione (pH 7.4, temperature not specified in the publication)
pH optimum: 7.4 (assay at)
Names used: HCE1

Yoshida, T.; Fukami, T.; Kurokawa, T.; Gotoh, S.; Oda, A.; Nakajima, M. Difference in substrate specificity of carboxylesterase and arylacetamide deacetylase between dogs and humans (2018), Eur. J. Pharm. Sci., 111, 167-176 .
Organisms: Canis lupus familiaris
Protein: F1P6W8, CES1 (Q95N05)
Substrates and products: 4-nitrophenylacetate + H2O -> 4-nitrophenol + acetate; clofibrate + H2O -> clofibric acid + ethanol; clopidogrel + H2O -> clopidogrel carboxylic acid + methanol; fenofibrate + H2O -> fenofibric acid + propan-2-ol; fluorescein diacetate + H2O -> fluorescein + acetate; imidapril + H2O -> imidaprilat + ethanol; irinotecan + H2O -> SN-38 + 1,4'-bipiperidine-1'-carboxylic acid; lidocaine + H2O -> 2,6-xylidine + N,N-diethylglycine; substrate specificity, overview; mycophenolate + H2O -> mycophenolic acid + 2-(morpholin-4-yl)ethanol; N-acetyldapsone + H2O -> dapsone + acetate; oseltamivir + H2O -> oseltamivir carboxylate + ethanol; oxybutynin + H2O -> 2-cyclohexyl-2-phenylglycolic acid + 4-(diethylamino)but-2-yn-1-ol; prilocaine + H2O -> o-toluidine + N-propylalanine; procaine + H2O -> 4-aminobenzoic acid + 2-(diethylamino)ethanol; propanil + H2O -> 3,4-dichloroaniline + propanoate; temocapril + H2O -> temocaprilat + ethanol
Function: molecular dynamics simulations, structure comparisons to human CES2
pH optimum: 7.4 (assay at)
Cloning: recombinant expression of enzyme CES1 in Spodoptera frugiperda Sf21 cells; recombinant expression of enzyme CES2 in Spodoptera frugiperda Sf21 cells
Names used: carboxylic ester hydrolase; CES1; CES2

Miwa, S.; Treumann, A.; Bell, A.; Vistoli, G.; Nelson, G.; Hay, S.; von Zglinicki, T. Carboxylesterase converts Amplex red to resorufin implications for mitochondrial H2O2 release assays (2016), Free Radic. Biol. Med., 90, 173-183 .
Organisms: Mus musculus, Mus musculus C57BL/6
Protein: Ces1 (Q8VCC2) (liver enzyme) [Mus musculus, Mus musculus C57BL/6]
Substrates and products: Amplex red + H2O -> resorufin + acetate (Amplex red is readily converted to resorufin by a carboxylesterase without requiring H2O2, horseradish peroxidase, or oxygen) [Mus musculus, Mus musculus C57BL/6]
Inhibitors (-): PMSF (PMSF targets the serine residue in the active site of enzyme) [Mus musculus]
Function: evolution (CES belongs to the serine hydrolase family) [Mus musculus]
Localisation: mitochondrial matrix [Mus musculus]
Source tissue: brain (very low activity) [Mus musculus]; cell culture [Mus musculus]; kidney [Mus musculus]; liver [Mus musculus]; lung (very low activity) [Mus musculus]; no activity in heart, skeletal muscle, and testis [Mus musculus]; pancreas (very low activity) [Mus musculus]; small intestine [Mus musculus]; spleen (very low activity) [Mus musculus]; stomach [Mus musculus]
pH optimum: 7.2 (assay at) [Mus musculus]
Temperature optimum: 37 °C (assay at) [Mus musculus]
Names used: CES [Mus musculus]

Li, D.; Li, Z.; Chen, W.; Yang, X. Imaging and detection of carboxylesterase in living cells and zebrafish pretreated with pesticides by a new near-infrared fluorescence off-on probe (2017), J. Agric. Food Chem., 65, 4209-4215 .
Organisms: Danio rerio, Homo sapiens
Natural substrates and products: (E)-2-(2-(6-((4-acetoxybenzyl)oxy)-2,3-dihydro-1H-xanthen-4-yl)vinyl)-3,3-dimethyl-1-propyl-3H-indolium + H2O -> (E)-2-(2-(6-hydroxy-2,3-dihydro-1H-xanthen-4-yl)vinyl)-3,3-dimethyl-1-propyl-3H-indol-1-ium + 4-methylphenol + acetate [Homo sapiens, Danio rerio]; imaging and detection of carboxylesterase in living cells by a near-infrared fluorescence off-on probe, overview [Homo sapiens]; imaging and detection of carboxylesterase in zebrafish by a near-infrared fluorescence off-on probe, overview [Danio rerio]
Inhibitors (-): Carbaryl [Danio rerio]; Carbaryl (78% inhibition) [Homo sapiens]; chlorpyrifos [Danio rerio]; chlorpyrifos (65% inhibition) [Homo sapiens]; deltamethrin [Danio rerio]; deltamethrin (48% inhibition) [Homo sapiens]
Source tissue: Hep-G2 cell [Homo sapiens]; yolk sac [Danio rerio]
pH optimum: 7.4 (assay at) [Homo sapiens, Danio rerio]
Temperature optimum: 37 °C (assay at) [Homo sapiens, Danio rerio]
Names used: CES [Homo sapiens, Danio rerio]

Baker, A.A.; Guo, G.L.; Aleksunes, L.M.; Richardson, J.R. Isoform-specific regulation of mouse carboxylesterase expression and activity by prototypical transcriptional activators (2015), J. Biochem. Mol. Toxicol., 29, 545-551 .
Organisms: Mus musculus, Mus musculus C57Bl6/J
Protein: Ces1c (P23953), Ces3a (Q63880), Ces1e (Q64176), Ces1 (Q8VCC2), Ces1d (Q8VCT4) [Mus musculus, Mus musculus C57Bl6/J]
Substrates and products: 4-methylumbelliferyl acetate + H2O -> 4-methylumbelliferol + acetate [Mus musculus, Mus musculus C57Bl6/J]
Function: physiological function (isoform-specific regulation of hepatic Ces mRNA expression and activity following administration of pharmacological activators of the constitutive androstane receptor (CAR), pregnane X receptor (PXR) and nuclear factor-E2-related protein (Nrf2) to mice, overview) [Mus musculus]
Expression: down-regulated (CAR activator 1,4-bis-[2-(3,5-dichloropyridyloxy)] benzene (TCPOBOP) and Nrf2 activator BHA reduces expression of Ces1e) [Mus musculus]; down-regulated (the CAR activator 1,4-bis-[2-(3,5-dichloropyridyloxy)] benzene (TCPOBOP) and the Nrf2 activator butylated hydroxyanisole (BHA) reduce Ces3a mRNA expression) [Mus musculus]; down-regulated (the CAR activator 1,4-bis-[2-(3,5-dichloropyridyloxy)] benzene (TCPOBOP) slightly reduces Ces1c expression) [Mus musculus]; up-regulated (Nrf2 activator BHA, PXR ligand pregnenolone-16a-carbonitrile (PCN), and CAR activator 1,4-bis-[2-(3,5-dichloropyridyloxy)] benzene (TCPOBOP) induce Ces1d mRNA expression) [Mus musculus]; up-regulated (PXR ligand pregnenolone-16a-carbonitrile (PCN) and Nrf2 activator butylated hydroxyanisole (BHA) increase Ces1c expression) [Mus musculus]; up-regulated (PXR ligand pregnenolone-16a-carbonitrile (PCN) and Nrf2 activator butylated hydroxyanisole (BHA) increase Ces1g expressio, while the CAR activator 1,4-bis-[2-(3,5-dichloropyridyloxy)] benzene (TCPOBOP) only slightly induces Ces1g expression) [Mus musculus]; up-regulated (PXR ligand pregnenolone-16a-carbonitrile (PCN) increases Ces3a mRNA expression) [Mus musculus]; up-regulated (PXR ligand pregnenolone-16a-carbonitrile (PCN) induces Ces1e expression) [Mus musculus]
Localisation: microsome [Mus musculus]
Source tissue: brain [Mus musculus]; intestine [Mus musculus]; kidney [Mus musculus]; liver [Mus musculus]; lung [Mus musculus]; testis [Mus musculus]
pH optimum: 7.4 (assay at) [Mus musculus]
Names used: CES [Mus musculus]; Ces1c [Mus musculus]; Ces1d [Mus musculus]; Ces1e [Mus musculus]; Ces1g [Mus musculus]; Ces3a [Mus musculus]; mouse carboxylesterase [Mus musculus]

Pauly, J.; Groeger, H.; Patel, A.V. Design, characterisation and application of alginate-based encapsulated pig liver esterase (2018), J. Biotechnol., 280, 42-48 .
Organisms: Sus scrofa
Source tissue: commercial preparation; liver
Variants: encapsulation of pig liver esterase, method development and optimization, overview. The coating of alginate and chitosan beads have been studied by creating various biopolymer hydrogel beads. Enzyme activity and encapsulation efficiency are notably enhanced by chitosan coating of alginate beads. Leaching is caused by the enzymatic reaction acidifying the matrix, which increases enzyme retention through enhanced electrostatic enzyme-alginate interaction but decreased activity through enzyme deactivation. A practical and ready-to-use method for visualising pH in beads during reaction by co-encapsulation of a conventional pH indicator is described including pH control inside the beads that can only be realised by buffering
pH optimum: 7.7 (assay at)
Temperature optimum: 22 °C (assay at room temperature)
Application: synthesis (application of encapsulated hydrolases for enzymatic syntheses)
Names used: esterase

Imai, T.; Ariyoshi, S.; Ohura, K.; Sawada, T.; Nakada, Y. Expression of carboxylesterase isozymes and their role in the behavior of a fexofenadine prodrug in rat skin (2016), J. Pharm. Sci., 105, 714-721 .
Organisms: Rattus norvegicus, Rattus norvegicus Wistar
Protein: Ces2e (O35535), Ces2 (O70177) [Rattus norvegicus, Rattus norvegicus Wistar]
Substrates and products: ethyl fexofenadine + H2O -> fexofenadine + ethanol [Rattus norvegicus, Rattus norvegicus Wistar]
Inhibitors (-): bis-4-nitrophenyl phosphate (BNPP, a specific inhibitor of CES, inhibits the hydrolysis of ethyl-FXD in rat skin S9 fraction in a dose-dependent manner, 99% inhibition at 1 mM BNPP) [Rattus norvegicus]; bis-p-nitrophenyl phosphate (BNPP, a specific inhibitor of CES, inhibits the hydrolysis of ethyl-FXD in rat skin S9 fraction in a dose-dependent manner, 99% inhibition at 1 mM BNPP) [Rattus norvegicus]; ethopropazine, a specific inhibitor of butyrylcholinesterase (EC 3.1.1.8), shows no inhibitory effect; ethopropazine, a specific inhibitor of butyrylcholinesterase (EC 3.1.1.8), shows no inhibitory effect [Rattus norvegicus]
Source tissue: skin (of 8-week-old rats) [Rattus norvegicus]
pH optimum: 7.4 (assay at) [Rattus norvegicus]
Temperature optimum: 37 °C (assay at) [Rattus norvegicus]
Names used: CES [Rattus norvegicus]; CES1 [Rattus norvegicus]; CES2 [Rattus norvegicus]

Yang, X.; Dai, J.; Zhao, S.; Li, R.; Goulette, T.; Chen, X.; Xiao, H. Identification and characterization of a novel carboxylesterase from Phaseolus vulgaris for detection of organophosphate and carbamates pesticides (2018), J. Sci. Food. Agric., 98, 5095-5104 .
Organisms: Phaseolus vulgaris
Reaction and mechanism: a carboxylic ester + H2O = an alcohol + a carboxylate (the carboxylesterases catalytic apparatus typically involves three residues in a catalytic triad: a cysteine or serine, a glutamate or aspartate and a histidine, and often the mechanism involves a nucleophilic attack on a carbonyl carbon atom)
Substrates and products: 2-naphthyl acetate + H2O -> 2-naphthol + acetate; S-acetylthiocholine iodide + H2O -> thiocholine iodide + acetate (low activity); S-butyrylthiocholine iodide + H2O -> thiocholine iodide + butyrate (low activity)
Inhibitors (-): Aldicarb; bis-4-nitrophenyl phosphate (BNPP, a specific carboxylesterase inhibitor, strong inhibition at 1 mM); carbofuran; chlorpyrifos; dichlorvos; Dimethoate; donepezil hydrochloride; glufosinate (low to moderate inhibition); methomyl; Monocrotophos; kidney bean esterase can be inhibited by organophosphate and carbamate pesticides, which can be substituted for acetylcholinesterase, sensitivity and specificity of kidney bean esterase on pesticides, inhibition kinetics, overview. The enzyme inhibition rate decreases in the order BNPP, physostigmine, donepezil hydrochloride, and the inhibition rate of BNPP is significantly higher than that of the latter two at 1 mM; omethoate; phoxim; physostigmine; propoxur; triazophos; Trichlorfon
KM: Michaelis-Menten kinetics
Specific activity: 0.843 µmol/min/mg (purified native enzyme, pH 6.5, 35°C, substrate 2-naphthyl acetate)
Source tissue: seed (kidney bean)
pH optimum: 6.5
pH range: 5.5-7.5 (over 60% of maximal activity within this range)
Temperature optimum: 40 °C
Temperature range: 20-50 °C (over 50% of maximal activity within this range)
Cloning: sequence comparisons
Purification: native enzyme from crude kidney bean powder extract 56.2fold by anion exchange chromatography, ultrafiltration, and gel filtration
Names used: kidney bean esterase

Espinosa-Luna, G.; Sanchez-Otero, M.G.; Quintana-Castro, R.; Matus-Toledo, R.E.; Oliart-Ros, R.M. Gene cloning and characterization of the Geobacillus thermoleovorans CCR11 carboxylesterase CaesCCR11, a new member of family XV (2016), Mol. Biotechnol., 58, 37-46 .
Organisms: Geobacillus thermoleovorans, Geobacillus thermoleovorans CCR11
Protein: W8QMJ2 (isolated from El Carrizal hot springs in Veracruz, Mexico) [Geobacillus thermoleovorans, Geobacillus thermoleovorans CCR11]
Substrates and products: 4-nitrophenyl butyrate + H2O -> 4-nitrophenol + butyrate (best substrate) [Geobacillus thermoleovorans, Geobacillus thermoleovorans CCR11]; 4-nitrophenyl caprate + H2O -> 4-nitrophenol + caprate [Geobacillus thermoleovorans, Geobacillus thermoleovorans CCR11]; 4-nitrophenyl caproate + H2O -> 4-nitrophenol + caproate [Geobacillus thermoleovorans, Geobacillus thermoleovorans CCR11]; enzyme CaesCCR11 has a preference for C4 substrates. Activity toward 4-nitrophenyl esters with longer chain lengths is only slightly detected, suggesting that CaesCCR11 is an esterase [Geobacillus thermoleovorans, Geobacillus thermoleovorans CCR11]
Metals and ions: Ba2+ (activates slightly) [Geobacillus thermoleovorans]; Li+ (activates slightly) [Geobacillus thermoleovorans]; Mg2+ (activates slightly) [Geobacillus thermoleovorans]; Na+ (activates slightly) [Geobacillus thermoleovorans]
Activators (+): 2-mercaptoethanol (1% v/v, 141.5% activity) [Geobacillus thermoleovorans]; EDTA (1 mM, 143.2% activity) [Geobacillus thermoleovorans]; Triton X-100 (1% v/v, 136.9% activity) [Geobacillus thermoleovorans]; Tween 20 (1% v/v, 121.9% activity) [Geobacillus thermoleovorans]
Inhibitors (-): acetone [Geobacillus thermoleovorans]; butanol [Geobacillus thermoleovorans]; dioxane [Geobacillus thermoleovorans]; ethanol [Geobacillus thermoleovorans]; ethyl acetate [Geobacillus thermoleovorans]; heptane [Geobacillus thermoleovorans]; hexane [Geobacillus thermoleovorans]; Hg2+ (90% inhibition) [Geobacillus thermoleovorans]; K+ (10% inhibition) [Geobacillus thermoleovorans]; methanol [Geobacillus thermoleovorans]; PMSF (1 mM, 85% inhibition) [Geobacillus thermoleovorans]; Propanol [Geobacillus thermoleovorans]; SDS (0.1% w/v, 24.2% inhibition) [Geobacillus thermoleovorans]
Specific activity: 1375.7 µmol/min/mg (purified recombinant enzyme, pH 6.5, 30°C, substrate 4-nitrophenyl laurate) [Geobacillus thermoleovorans]
Function: evolution (CaesCCR11 as a member of family XV of lipolytic enzymes, it has a canonical alpha/beta hydrolase fold composed of 7 beta-strands and 6 alpha-helices, the alpha/beta architecture of the cap domain, the GLSTG pentapeptide, and the formation of distinctive salt bridges) [Geobacillus thermoleovorans]; three-dimensional structure modeling of enzyme CaesCCR11 using the Bacillus sp. monoacyl glycerol lipase bMGL H-257 structure as template (PBD ID 3RM3) [Geobacillus thermoleovorans]
Localisation: extracellular [Geobacillus thermoleovorans]
Subunits: x * 27300, about, sequence calculation [Geobacillus thermoleovorans]
pH optimum: 5-8 (broad optimum, recombinant enzyme) [Geobacillus thermoleovorans]
Temperature optimum: 50 °C (recombinant enzyme) [Geobacillus thermoleovorans]
pH stability: 6-8 (purified recombinant enzyme, the activity is retained. Lipolytic activity is increased to 150% after a 28 h incubation at pH 9.0 and pH 10.0, while activity is lost by 50% at pH 5.0 and pH 11.0) [Geobacillus thermoleovorans]
Thermal stability: 30-80 °C (purified recombinant enzyme, at 30°C and 40°C, lipolytic activity is conserved after 30 and 20 min, respectively. When the enzyme is preincubated around the physiological temperature at 50-60°C for 30 min, lipolytic activity is increased by 80%, it is diminished by 50% at 70°C and completely lost at 80°C after 10 min) [Geobacillus thermoleovorans]
Organic solvents: Acetone (21.8% residual activity after 1 h) [Geobacillus thermoleovorans]; Butanol (22.9% residual activity after 1 h) [Geobacillus thermoleovorans]; dioxane (13.2% residual activity after 1 h) [Geobacillus thermoleovorans]; Ethanol (27.5% residual activity after 1 h) [Geobacillus thermoleovorans]; Ethyl acetate (24.8% residual activity after 1 h) [Geobacillus thermoleovorans]; heptane (74.6% residual activity after 1 h) [Geobacillus thermoleovorans]; hexane (59.2% residual activity after 1 h) [Geobacillus thermoleovorans]; Methanol (12.7% residual activity after 1 h) [Geobacillus thermoleovorans]; propanol (13.1% residual activity after 1 h) [Geobacillus thermoleovorans]
Cloning: gene caesCCR11, DNA and amino acid sequence determination and analysis, sequence comparisons and phylogenetic analysis and tree, recombinant expression in Escherichia coli strain BL21(DE3) [Geobacillus thermoleovorans]
Purification: native extracellular enzyme and recombinant enzyme by ultrafiltration [Geobacillus thermoleovorans]
Names used: CaesCCR11 [Geobacillus thermoleovorans]; cf. EC 3.1.1.3 [Geobacillus thermoleovorans]

Mustafa, S.A. The development of bacterial carboxylesterase biological recognition elements for cocaine detection (2018), Mol. Biotechnol., 60, 601-607 .
Organisms: Bacillus licheniformis, Bacillus licheniformis ATCC 14580, Bacillus licheniformis DSM 13, Bacillus licheniformis Gibson 46, Bacillus licheniformis JCM 2505, Bacillus licheniformis NBRC 12200, Bacillus licheniformis NCIMB 9375, Bacillus licheniformis NRRL NRS-1264, Bacillus subtilis subsp. subtilis, Bacillus subtilis subsp. subtilis 168
Protein: pnbA (Q65MY7) [Bacillus licheniformis, Bacillus licheniformis ATCC 14580, Bacillus licheniformis DSM 13, Bacillus licheniformis Gibson 46, Bacillus licheniformis JCM 2505, Bacillus licheniformis NBRC 12200, Bacillus licheniformis NCIMB 9375, Bacillus licheniformis NRRL NRS-1264]; pnbA (P37967) [Bacillus subtilis subsp. subtilis, Bacillus subtilis subsp. subtilis 168]
Substrates and products: cocaine + H2O -> benzoylecgonine + methanol (the enzyme mainly performs methyl ester hydrolysis. Spontaneous degradation of cocaine will start in a buffer with pH 7.0 at room temperature) [Bacillus subtilis subsp. subtilis, Bacillus licheniformis, Bacillus licheniformis NCIMB 9375, Bacillus licheniformis Gibson 46, Bacillus licheniformis JCM 2505, Bacillus licheniformis NRRL NRS-1264, Bacillus licheniformis NBRC 12200, Bacillus licheniformis ATCC 14580, Bacillus subtilis subsp. subtilis 168, Bacillus licheniformis DSM 13]; for the benzoyl ester hydrolysis of cocaine cf. EC 3.1.1.84. Enzyme PnbA-1 resembles human hCE-1 enzyme in cocaine metabolism, hCE-1 enzyme hydrolyses the methyl ester of cocaine [Bacillus subtilis subsp. subtilis, Bacillus subtilis subsp. subtilis 168]; for the benzoyl ester hydrolysis of cocaine cf. EC 3.1.1.84. Enzyme PnbA-2 resembles human hCE-1 enzyme in cocaine metabolism, hCE-1 enzyme hydrolyses the methyl ester of cocaine [Bacillus licheniformis, Bacillus licheniformis NCIMB 9375, Bacillus licheniformis Gibson 46, Bacillus licheniformis JCM 2505, Bacillus licheniformis NRRL NRS-1264, Bacillus licheniformis NBRC 12200, Bacillus licheniformis ATCC 14580, Bacillus licheniformis DSM 13]
Subunits: x * 54000, SDS-PAGE [Bacillus subtilis subsp. subtilis, Bacillus licheniformis]
pH optimum: 8-9 [Bacillus subtilis subsp. subtilis, Bacillus licheniformis]
pH range: 6-11 (activity range) [Bacillus subtilis subsp. subtilis, Bacillus licheniformis]
Temperature optimum: 40 °C (assay at) [Bacillus subtilis subsp. subtilis, Bacillus licheniformis]
Thermal stability: 25-45 °C (stable up to, activity drops sharply above 45°C) [Bacillus subtilis subsp. subtilis]; 25-55 °C (PnbA2 remains stable at temperatures ranging from 25-40°C, and stability of the enzyme decreases gradually above 40°C. PnbA2 activity gradually decreases with temperature increasing, the enzyme retain a part of its activity at 55°C) [Bacillus licheniformis]
Application: diagnostics (development of bacterial carboxylesterase biological recognition elements for cocaine detection) [Bacillus subtilis subsp. subtilis, Bacillus licheniformis]
Names used: pnbA [Bacillus subtilis subsp. subtilis, Bacillus licheniformis]; PnbA1 [Bacillus subtilis subsp. subtilis]; PnbA2 [Bacillus licheniformis]

Igawa, Y.; Fujiwara, S.; Ohura, K.; Hirokawa, T.; Nishizawa, Y.; Uehara, S.; Uno, Y.; Imai, T. Differences in intestinal hydrolytic activities between cynomolgus monkeys and humans evaluation of substrate specificities using recombinant carboxylesterase 2 isozymes (2016), Mol. Pharm., 13, 3176-3186 .
Organisms: Homo sapiens, Macaca fascicularis
Protein: CES2 (O00748) [Homo sapiens]; A0A2K5V282 [Macaca fascicularis]
Substrates and products: (R)-propranolyl 2-methyl-n-valerate + H2O -> (R)-propranolol + 2-methylpentanoate [Homo sapiens, Macaca fascicularis]; (R)-propranolyl 2-methylbutanoate + H2O -> (R)-propranolol + 2-methylbutanoate [Homo sapiens, Macaca fascicularis]; (R)-propranolyl 3-methylbutanoate + H2O -> (R)-propranolol + 3-methylbutanoate [Homo sapiens, Macaca fascicularis]; (R)-propranolyl 3-methylpentanoate + H2O -> (R)-propranolol + 3-methylpentanoate [Homo sapiens, Macaca fascicularis]; (R)-propranolyl hexanoate + H2O -> (R)-propranolol + hexanoate [Homo sapiens, Macaca fascicularis]; (R)-propranolyl n-valerate + H2O -> (R)-propranolol + pentanoate [Homo sapiens, Macaca fascicularis]; (S)-propranolol 3-methylpentanoate + H2O -> (S)-propranolol + 3-methylpentanoate [Homo sapiens, Macaca fascicularis]; (S)-propranolyl 2-methylbutanoate + H2O -> (S)-propranolol + 2-methylbutanoate [Homo sapiens, Macaca fascicularis]; (S)-propranolyl 2-methylpentanoate + H2O -> (S)-propranolol + 2-methylpentanoate [Homo sapiens, Macaca fascicularis]; (S)-propranolyl 3-methylbutanoate + H2O -> (S)-propranolol + 3-methylbutanoate [Homo sapiens, Macaca fascicularis]; (S)-propranolyl hexanoate + H2O -> (S)-propranolol + hexanoate [Homo sapiens, Macaca fascicularis]; (S)-propranolyl n-valerate + H2O -> (S)-propranolol + pentanoate [Homo sapiens, Macaca fascicularis]; butyl 4-aminobenzoate + H2O -> 4-aminobenzoate + butanol [Homo sapiens, Macaca fascicularis]; ethyl 4-aminobenzoate + H2O -> 4-aminobenzoate + ethanol [Homo sapiens, Macaca fascicularis]; methyl 4-aminobenzoate + H2O -> 4-aminobenzoate + methanol [Homo sapiens, Macaca fascicularis]; enzyme hCE2 prefers the (S)-isomer configuration. Docking simulations of CES2 and propranolol derivatives. Substrate specifcity, overview [Homo sapiens, Macaca fascicularis]; propyl 4-aminobenzoate + H2O -> 4-aminobenzoate + propanol [Homo sapiens, Macaca fascicularis]
KM: kinetics [Homo sapiens, Macaca fascicularis]; 0.0024 mM for (R)-propranolyl 3-methylbutanoate (enzyme hCE2, pH and temperature not specified in the publication) [Homo sapiens]; 0.004 mM for (S)-propranolyl 3-methylbutanoate (enzyme hCE2, pH and temperature not specified in the publication) [Homo sapiens]; 0.0045 mM for (S)-propranolyl 2-methylbutanoate (enzyme mfCES2v3, pH and temperature not specified in the publication) [Macaca fascicularis]; 0.0066 mM for (S)-propranolyl n-valerate (enzyme mfCES2v3, pH and temperature not specified in the publication) [Macaca fascicularis]; 0.0072 mM for (R)-propranolyl 3-methylbutanoate (enzyme mfCES2v3, pH and temperature not specified in the publication) [Macaca fascicularis]; 0.009 mM for (S)-propranolyl 3-methylbutanoate (enzyme mfCES2v3, pH and temperature not specified in the publication) [Macaca fascicularis]; 0.0106 mM for (R)-propranolyl n-valerate (enzyme mfCES2v3, pH and temperature not specified in the publication) [Macaca fascicularis]; 0.012 mM for (R)-propranolyl n-valerate (enzyme hCE2, pH and temperature not specified in the publication) [Homo sapiens]; 0.0125 mM for (R)-propranolyl 2-methylbutanoate (enzyme hCE2, pH and temperature not specified in the publication) [Homo sapiens]; 0.0132 mM for (R)-propranolyl 2-methylbutanoate (enzyme mfCES2v3, pH and temperature not specified in the publication) [Macaca fascicularis]; 0.0149 mM for (S)-propranolyl 2-methylbutanoate (enzyme hCE2, pH and temperature not specified in the publication) [Homo sapiens]; 0.0178 mM for (S)-propranolyl n-valerate (enzyme hCE2, pH and temperature not specified in the publication) [Homo sapiens]
Localisation: microsome [Homo sapiens, Macaca fascicularis]
Source tissue: intestine [Homo sapiens, Macaca fascicularis]
Names used: carboxylesterase 2 [Homo sapiens, Macaca fascicularis]; HCE2 [Homo sapiens]; mfCES2v3 [Macaca fascicularis]